MNXR200489: reaction in the MetaNetX namespace

Reaction: 2-oxoglutarate + (22R)-22-hydroxy-26-aminocholesterol = (22R)-22-hydroxycholesterol-26-al + L-glutamate
Mass and charge balanced.
Compounds:
- 2-oxoglutarate (MNXM1368744; chebi:16810), C5H4O5, charge -2, SMILES O=C([O-])CCC(=O)C(=O)[O-]
- (22R)-22-hydroxy-26-aminocholesterol (MNXM1560127; metacycM:CPD-26586), C27H48NO2, charge 1, SMILES CC(C[NH3+])CC[C@@H](O)[C@@H](C)[C@H]1CC[C@H]2[C@@H]3CC=C4C[C@@H](O)CC[C@]4(C)[C@H]3CC[C@]12C
- (22R)-22-hydroxycholesterol-26-al (MNXM1560126; metacycM:CPD-26585), C27H44O3, charge 0, SMILES CC(C=O)CC[C@@H](O)[C@@H](C)[C@H]1CC[C@H]2[C@@H]3CC=C4C[C@@H](O)CC[C@]4(C)[C@H]3CC[C@]12C
- L-glutamate (MNXM741173; chebi:29985), C5H8NO4, charge -1, SMILES [NH3+][C@@H](CCC(=O)[O-])C(=O)[O-]
EC numbers: 2.6.1

The same reaction in each source database:
- MetaCyc RXN-24032: (22R)-22-hydroxycholesterol-26-al + L-glutamate <=> (22R)-22-hydroxy-26-aminocholesterol + 2-oxoglutarate
